Citrate-Lyase-Citryl-Forms (cpd26732) in ModelSEED biochemistry

MetaCyc Citrate-Lyase-Citryl-Forms

Formed in:
- Citrate + CITRATE-LYASE <=> Acetate + Citrate-Lyase-Citryl-Forms (rxn19317, EC 2.8.3.10)
Consumed in:
- Citrate-Lyase-Citryl-Forms <=> Oxaloacetate + CITRATE-LYASE (rxn19315, EC 4.1.3.34)